Organism: Mus musculus

Receptors in cell-cell communication lists:
1. Slc29a2 (Equilibrative nucleoside transporter 2): listed by MEBOCOST; metabolite transporter

Ligand: Deoxyadenosine